# IFITM3
Organism: Homo sapiens
Protein name: Interferon-induced transmembrane protein 3

Ligands in cell-cell communication lists:
C3 (Complement C3): listed by OmniPath ligrecextra